Folate‐mediated one‐carbon metabolism, links to methylation reactions and nucleotide synthesis (by Cheng TY et al
Pathway analysis of genetic variants in folate‐mediated one‐carbon metabolism‐related genes and survival in a prospectively followed cohort of colorectal cancer patients. Jennifer Ose, et al. Cancer Med. 2018 Jul;7(7):2797-2807. PMC6051204, Figure 1

Overview of folate‐mediated one‐carbon metabolism, links to methylation reactions and nucleotide synthesis (by Cheng TY et al. 2015). THF = tetrahydrofolate; DHF = dihydrofolate; DNMT = DNA methyltransferases; GGH = gamma‐glutamyl‐hydrolase; RFC = reduced folate carrier; Hcy‐tl = homocysteine thiolactone; hFR = human folate receptor; MTHFR = 5,10‐methylenetetrahydrofolate reductase; DHFR = dihydrofolate reductase; GART = glycinamide ribonucleotide transformylase; AICARFT = 5‐amino‐imidazole‐4‐carboxamide ribonucleotide transformylase; AICAR = 5‐aminoimidazole‐4‐carboxamide ribonucleotide; GAR = glycinamide ribonucleotide; SAM (AdoMet) = S‐adenosylmethionine; SAH (AdoHcy) = S‐adenosylhomocysteine; dUMP = deoxyuridine monophosphate; dTMP = deoxythymidine monophosphate; MS = methionine synthase; TS = thymidylate synthase; DNMT = DNA methyltransferases; MTRR = methionine synthase reductase; X = a variety of substrates for methylation

Possible Homo sapiens genes, matched automatically to the figure's text: MTHFD1, GGH, MTHFR, SLC19A1, SHMT1, TCN2, MTHFD2, BHMT, MTRR, DHFR, MTR, GART, SHMT2, CBS, MAT2B
